Target: AOC3
Organism: Homo sapiens
Identifier: Q16853
Protein name: Amine oxidase [copper-containing] 3

Regulation collected from pathway and interaction resources:
Signalling regulators without a cited paper, each activates AOC3: IL1A [Wang]

Intercellular roles and location: cell surface, extracellular, intracellular, plasma membrane, secreted, transmembrane